Pathway: L-lysine biosynthesis via DAP pathway
Organism: Bacillus anthracis (strain CDC 684 / NRRL 3495)

Class: Amino-acid biosynthesis

Sub-pathway: (S)-tetrahydrodipicolinate from L-aspartate
Step 4 of 4: 4-hydroxy-tetrahydrodipicolinate reductase, gene dapB (BAMEG_3040), UniProt C3L8Q7, EC 1.17.1.8
  (S)-2,3,4,5-tetrahydrodipicolinate + NAD(+) + H2O = (2S,4S)-4-hydroxy-2,3,4,5-tetrahydrodipicolinate + NADH + H(+) [RHEA:35323]
  (S)-2,3,4,5-tetrahydrodipicolinate + NADP(+) + H2O = (2S,4S)-4-hydroxy-2,3,4,5-tetrahydrodipicolinate + NADPH + H(+) [RHEA:35331]
  Location: Cytoplasm
  Evidence for the pathway: by sequence model

Sub-pathway: LL-2,6-diaminopimelate from (S)-tetrahydrodipicolinate (acetylase route)
Step 1 of 3: 2,3,4,5-tetrahydropyridine-2,6-dicarboxylate N-acetyltransferase, gene dapH (BAMEG_4234), UniProt C3LI47, EC 2.3.1.89
  (S)-2,3,4,5-tetrahydrodipicolinate + acetyl-CoA + H2O = L-2-acetamido-6-oxoheptanedioate + CoA [RHEA:13085]
  Evidence for the pathway: by sequence model
Step 3 of 3: N-acetyldiaminopimelate deacetylase, gene BAMEG_4233, UniProt C3LI46, EC 3.5.1.47
  N-acetyl-(2S,6S)-2,6-diaminopimelate + H2O = (2S,6S)-2,6-diaminopimelate + acetate [RHEA:20405]
  Evidence for the pathway: by sequence model

Sub-pathway: DL-2,6-diaminopimelate from LL-2,6-diaminopimelate
Step 1 of 1: Diaminopimelate epimerase, gene dapF (BAMEG_5228), UniProt C3LC72, EC 5.1.1.7
  (2S,6S)-2,6-diaminopimelate = meso-2,6-diaminopimelate [RHEA:15393]
  Location: Cytoplasm
  Evidence for the pathway: by sequence model
